# Tiapride
KEGG drug group DG00901

Class
Neuropsychiatric agent
DG01478  Dopamine antagonist
DG01474  Dopamine D2-receptor antagonist
DG03200  Antipsychotic agent
DG01941  Benzamide antipsychotic

Members
D08590  Tiapride (INN)
D01522  Tiapride hydrochloride (JP19)  <JP>

Comment
ATC code: N05AL03
